BQ 485
KEGG compound C11362
Also called: Perhydroazepino-N-carbonyl-L-Leu-D-Trp-D-Trp

Properties
  Formula: C35H44N6O5
  Exact mass: 628.3373
  Mol weight: 628.76

Cross-references
  CAS: 141594-26-5
  PubChem: 13537
  ChEBI: 2966
  NIKKAJI: J638.814K
